ModelSEED biochemistry: EC 1.3.-

22 reactions.

R06886 (rxn04695): O2 + 4,4'-Dihydroxy-alpha-methylstilbene => p-Hydroxybenzaldehyde + 4'-Hydroxyacetophenone. EC 1.3.-.-; KEGG R06886
R05398 (rxn06911): 2 H+ + DDMU + 2 e- <=> DDMS. EC 1.3.-.-; KEGG R05398; not balanced as written (MI:R:-2|CI:-2)
R05619 (rxn06944): Cyclohexane-1-carboxyl-CoA + A <=> Cyclohex-1-ene-1-carboxyl-CoA + AH2. EC 1.3.-.-; KEGG R05619; not balanced as written (MI:H:-2/N:-1/R:-1)
R07800 (rxn07607): H2O + 1-Hydro-1,1a-dihydroxy-9-fluorenone => 3 H+ + 2,3-Dihydroxy-2'-carboxybiphenyl. EC 1.3.-.-; KEGG R07800; not balanced as written (CI:2)
R08485 (rxn12129): Harmaline => 2 H+ + Harmine. EC 1.3.-.-; KEGG R08485; MetaCyc RXN-9318; not balanced as written (CI:2)
R09166 (rxn16028): cis-3,4-Phenanthrenedihydrodiol-4-carboxylate => CO2 + H+ + Phenanthrene-3,4-diol. EC 1.3.-.-; KEGG R09166; not balanced as written (CI:2)
R09205 (rxn16067): Benzo[a]pyrene-cis-4,5-dihydrodiol => 2 H+ + 4,5-Dihydroxybenzo[a]pyrene. EC 1.3.-.-; KEGG R09205; not balanced as written (CI:2)
R09212 (rxn16074): Benzo[a]pyrene-trans-11,12-dihydrodiol => 2 H+ + 11,12-Dihydroxybenzo[a]pyrene. EC 1.3.-.-; KEGG R09212; not balanced as written (CI:2)
R09216 (rxn16078): Benzo[a]pyrene-cis-11,12-dihydrodiol => 2 H+ + 11,12-Dihydroxybenzo[a]pyrene. EC 1.3.-.-; KEGG R09216; not balanced as written (CI:2)
RXN-708.c (rxn24242): NADPH + H+ + 24-methyldesmosterol => NADP + Campesterol. EC 1.3.-.-; dG'0 -13.9 +/- 0.7 kcal/mol (eQuilibrator); MetaCyc RXN-708
RXN-708.r (rxn24243): NADPH + H+ + 24-methyldesmosterol => NADP + Campesterol. EC 1.3.-.-; dG'0 -13.9 +/- 0.7 kcal/mol (eQuilibrator); MetaCyc RXN-708; obsolete duplicate of rxn24242
RXN-7855.c (rxn24480): CBGA => 2 H+ + Cannabidiolic acid. EC 1.3.-.-; MetaCyc RXN-7855; not balanced as written (CI:2)
RXN-7866.c (rxn24488): CBNRA => 2 H+ + Cannabidiolic acid. EC 1.3.-.-; MetaCyc RXN-7866; not balanced as written (CI:2)
RXN-7868.c (rxn24489): 2 H+ + 5-hydroxy-2-methyl-2-(4-methylpent-3-enyl)-7-pentyl-chromene-6-carboxylic acid => CBNRA. EC 1.3.-.-; MetaCyc RXN-7868; not balanced as written (CI:2)
RXN-8250.c (rxn24720): NADPH + H+ + Rattex => NADP + Dihydrocoumarin. EC 1.3.-.-; MetaCyc RXN-8250
RXN-8353.c (rxn24846): 2 H+ + 24-methyldesmosterol <=> (24S)-methylcholest-5-en-3beta-ol. EC 1.3.-.-; MetaCyc RXN-8353; not balanced as written (CI:-2)
RXN-9809.c (rxn28497): IBA-CoA <=> 2 H+ + 2-trans-indole-3-butyryl-CoA. EC 1.3.-.-; not balanced as written (CI:2)
RXN-708 (rxn30883): 2 H+ + 24-methyldesmosterol <=> Campesterol. EC 1.3.-.-; not balanced as written (CI:-2)
RXN-8250 (rxn31745): NADPH + H+ + Rattex => NADP + Dihydrocoumarin. EC 1.3.-.-; MetaCyc RXN-8250; obsolete duplicate of rxn24720, rxn31748
RXN-8250 (rxn31748): NADPH + H+ + Rattex => NADP + Dihydrocoumarin. EC 1.3.-.-; MetaCyc RXN-8250; obsolete duplicate of rxn24720, rxn31745
RXN-708 (rxn33308): 2 H+ + 24-methyldesmosterol <=> Campesterol. EC 1.3.-.-; not balanced as written (CI:-2); obsolete duplicate of rxn30883
unnamed reaction (rxn41731): (-)-alpha-Cuprenene + Acceptor <=> (-)-cuparene + Donor-H2. EC 1.3.-.-; MetaCyc RXN-8427; not balanced as written (CPDFORMERROR)